Pathway figure: Three pathways identified as altered based on the 12 SCI biomarker candidate proteins as input
Paper: Differential Neuroproteomic and Systems Biology Analysis of Spinal Cord Injury. Ahmed Moghieb, et al. Mol Cell Proteomics. 2016 Jul;15(7):2379-2395. PMC4937511, F10
Text mining of the figure suggests these Homo sapiens genes: FASN, ALB, GPI, GOT2, ELL, PPARA, CALR, ALDOA

Caption: Three pathways identified as altered based on the 12 SCI biomarker candidate proteins as input. Based on 1 Biology pathway analysis, (), three pathways were found to have the most interactions between these 12 candidate biomarkers: A, Cell growth and Aging; B, Metabolic Dysfunction; and C, Neural Death. Original SCI biomarkers are in red ovals with blue aura. Additional interacting partner proteins are in red ovals. Cell processes are in blue rectangles, disease pathway in purple rectangles, while regulation are annotated by gray arrows.
